EC 3.4.22.33: Fruit bromelain (BRENDA) (part 2 of 2)
Reaction: Hydrolysis of proteins with broad specificity for peptide bonds. Bz-Phe-Val-Arg-/-NHMec is a good synthetic substrate, but there is no action on Z-Arg-Arg-NHMec (c.f. stem bromelain)

Protein in Bromelia pinguin: another cysteine endopeptidase, with similar action on small molecule substrates, pinguinain (formerly EC 3.4.99.18), is obtained from the related plant, Bromelia pinguin, but pinguinain differs from fruit bromelain in being inhibited by chicken cystatin [Toro-Goyco 1976]; studied in [Meza-Espinoza 2018]
Substrates and products in Bromelia pinguin: milk protein + H2O -> ? (about 69% hydrolysis) [Meza-Espinoza 2018]; ovalbumin + H2O -> ? (about 66% hydrolysis) [Meza-Espinoza 2018]; soybean protein + H2O -> ? (about 82% hydrolysis) [Meza-Espinoza 2018]
Activators (+) in Bromelia pinguin: EDTA (activates about 2.5fold) [Meza-Espinoza 2018]
Inhibitors (-) in Bromelia pinguin: Hg2+ [Meza-Espinoza 2018]; PMSF [Meza-Espinoza 2018]
KM in Bromelia pinguin: 0.235 mM for ovalbumin (partially purified enzyme, pH 7.0, 37°C) [Meza-Espinoza 2018]
Specific activity in Bromelia pinguin: 7.91 µmol/min/mg (crude enzyme extract, pH 7.0, 37°C, sodium sulfide buffer) [Meza-Espinoza 2018]; 22.83 µmol/min/mg (partially purified enzyme, pH 7.0, 37°C, sodium sulfide buffer) [Meza-Espinoza 2018]
Source tissue in Bromelia pinguin: fruit (ripe fruits collected from wild species of Bromelia pinguin in Guamara, in Santiago Ixcuintla, Nayarit, Mexico) [Meza-Espinoza 2018]
Molecular weight in Bromelia pinguin: 21000-31000 Da (serine proteases) [Meza-Espinoza 2018]; 66200-97000 Da (cysteine proteases) [Meza-Espinoza 2018]
pH optimum in Bromelia pinguin: 7 [Meza-Espinoza 2018]
pH range in Bromelia pinguin: 5.5-8.5 (over 50% of maximal activity within this range) [Meza-Espinoza 2018]
Temperature optimum in Bromelia pinguin: 37 °C (assay at) [Meza-Espinoza 2018]
Thermal stability in Bromelia pinguin: 37 °C (partially purified enzyme, 120 min, pH 7.0, completely stable at) [Meza-Espinoza 2018]; 40-50 °C (partially purified enzyme, 120 min, pH 7.0, loss of 20% activity) [Meza-Espinoza 2018]; 60 °C (partially purified enzyme, 120 min, pH 7.0, loss of 30% activity) [Meza-Espinoza 2018]; 70 °C (partially purified enzyme, 120 min, pH 7.0, loss of 80% activity) [Meza-Espinoza 2018]
Purification in Bromelia pinguin: native enzyme 2.88fold [Meza-Espinoza 2018]
Names used in Bromelia pinguin: another cysteine endopeptidase, with similar action on small molecule substrates, pinguinain (formerly EC 3.4.99.18) is obtained from the related plant, Bromelia pinguin, but pinguinain differs from fruit bromelain in being inhibited by chicken cystatin [Toro-Goyco 1976]

Protein in Bromelia karatas: studied in [Meza-Espinoza 2018]
Substrates and products in Bromelia karatas: milk protein + H2O -> ? (about 62% hydrolysis) [Meza-Espinoza 2018]; ovalbumin + H2O -> ? (about 50% hydrolysis) [Meza-Espinoza 2018]; soybean protein + H2O -> ? (about 73% hydrolysis) [Meza-Espinoza 2018]
Activators (+) in Bromelia karatas: no effect on activity by EDTA [Meza-Espinoza 2018]
Inhibitors (-) in Bromelia karatas: Hg2+ [Meza-Espinoza 2018]; no effect on activity by EDTA [Meza-Espinoza 2018]; PMSF [Meza-Espinoza 2018]
KM in Bromelia karatas: 0.253 mM for ovalbumin (partially purified enzyme, pH 7.0, 37°C) [Meza-Espinoza 2018]
Specific activity in Bromelia karatas: 4.45 µmol/min/mg (crude enzyme extract, pH 7.0, 37°C, phosphate cysteine buffer) [Meza-Espinoza 2018]; 10 µmol/min/mg (partially purified enzyme, pH 7.0, 37°C, phosphate cysteine buffer) [Meza-Espinoza 2018]
Source tissue in Bromelia karatas: fruit (ripe fruits collected from wild species of Bromelia karatas in Cocuixitle, in Santiago Ixcuintla, Nayarit, Mexico) [Meza-Espinoza 2018]
Molecular weight in Bromelia karatas: 21000-31000 Da (serine proteases) [Meza-Espinoza 2018]; 66200-97000 Da (cysteine proteases) [Meza-Espinoza 2018]
pH optimum in Bromelia karatas: 7 [Meza-Espinoza 2018]
pH range in Bromelia karatas: 5.5-8 (over 50% of maximal activity within this range) [Meza-Espinoza 2018]
Temperature optimum in Bromelia karatas: 37 °C (assay at) [Meza-Espinoza 2018]
Thermal stability in Bromelia karatas: 37 °C (partially purified enzyme, 120 min, pH 7.0, completely stable at) [Meza-Espinoza 2018]; 40-50 °C (partially purified enzyme, 120 min, pH 7.0, loss of 20% activity) [Meza-Espinoza 2018]; 60 °C (partially purified enzyme, 120 min, pH 7.0, loss of 50% activity) [Meza-Espinoza 2018]; 70 °C (partially purified enzyme, 120 min, pH 7.0, loss of 70% activity) [Meza-Espinoza 2018]
Purification in Bromelia karatas: native enzyme 2.24fold [Meza-Espinoza 2018]

Protein in Ananas comosus AGB 772: O23791, O23801 (O23791: pulp enzyme; an unexplored French Guiana variety, collected in 1993; O23801: peel enzyme; an unexplored French Guiana variety, collected in 1993) [Sao Paulo Barretto Miranda 2017]
Substrates and products in Ananas comosus AGB 772: casein + H2O -> ? [Sao Paulo Barretto Miranda 2017]

References:
[Toro-Goyco 1976] Toro-Goyco, E.; Rodriguez-Costas, I. Immunochemical studies on pinguinain. A sulfhydryl plant protease (1976), Arch. Biochem. Biophys., 175, 359-366.
[Meza-Espinoza 2018] Meza-Espinoza, L.; de Los Angeles Vivar-Vera, M.; de Lourdes Garcia-Magana, M.; Sayago-Ayerdi, S.G.; Chacon-Lopez, A.; Becerrea-Verdin, E.M.; Montalvo-Gonzalez, E. Enzyme activity and partial characterization of proteases obtained from Bromelia karatas fruit and compared with Bromelia pinguin proteases (2018), Food Sci. Biotechnol., 27, 509-517 .
[Sao Paulo Barretto Miranda 2017] Sao Paulo Barretto Miranda, I.K.; Fontes Suzart Miranda, A.; Souza, F.V.; Vannier-Santos, M.A.; Pirovani, C.P.; Pepe, I.M.; Rodowanski, I.J.; Ferreira, K.T.; Mendes Souza Vaz, L.; de Assis, S.A. The biochemical characterization, stabilization studies and the antiproliferative effect of bromelain against B16F10 murine melanoma cells (2017), Int. J. Food Sci. Nutr., 68, 442-454 .